penigequinolone biosynthesis

Organisms with evidence: not recorded in this copy
Source: MetaCyc
The source copy stores no step order; order and directions below are inferred from shared metabolites.

Reaction steps:
1. quinolinone B + prenyl diphosphate => peniprequinolone + diphosphate (EC 2.5.1.-; RXN-23346)
   enzyme: quinolinone B prenyltransferase, gene not recorded
2. peniprequinolone + an oxidized unknown electron carrier => yaequinolone E + a reduced unknown electron carrier (RXN-23345)
   enzyme: 6-prenylquinolinone B dehydrogenase, gene not recorded
3. yaequinolone E + prenyl diphosphate => (4E)-2-methyl-6-methylidenenona-2,4-dienyl-quinolinone B + diphosphate (RXN-23356)
   enzyme: yaequinolone E prenyltranferase, gene not recorded
4. (4E)-2-methyl-6-methylidenenona-2,4-dienyl-quinolinone B + H2O => (2E)-4,8-dimethyl-4-hydroxynona-2,7-dienyl-quinolinone B (RXN-23357; spontaneous)
5. (2E)-4,8-dimethyl-4-hydroxynona-2,7-dienyl-quinolinone B + oxygen + NADPH + H+ => (4E)-1-(3,3-dimethyloxiran-2-yl)-3-hydroxy-3-methylhex-4-en-6-yl-quinolinone B + H2O + NADP+ (RXN-23343)
   enzyme: (2E)-4,8-dimethyl-4-hydroxynona-2,7-dienyl-quinolinone B epoxidase, gene not recorded
6. (4E)-1-(3,3-dimethyloxiran-2-yl)-3-hydroxy-3-methylhex-4-en-6-yl-quinolinone B => yaequinolone D (RXN-23352)
   enzyme: yaequinolone D synthase, gene not recorded
7. yaequinolone D + a reduced unknown electron carrier => penigequinolone A + H2O + an oxidized unknown electron carrier (RXN-23353)
   enzyme: penigequinolone A synthase, gene not recorded
8. yaequinolone D + a reduced unknown electron carrier => penigequinolone B + H2O + an oxidized unknown electron carrier (RXN-23358)
   enzyme: penigequinolone B synthase, gene not recorded
   follows step 6
9. (4E)-1-(3,3-dimethyloxiran-2-yl)-3-hydroxy-3-methylhex-4-en-6-yl-quinolinone B => yaequinolone C (RXN-23351)
   enzyme: (4E)-1-(3,3-dimethyloxiran-2-yl)-3-hydroxy-3-methylhex-4-en-6-yl-quinolinone B epoxide hydrolase, gene not recorded
   follows step 5

Identifier: PWY-8389
Pathway class: Alkaloid Biosynthesis
Expected taxonomic range: Fungi
